# Phosphoprylated down-regulator of invasive growth 2 (Down-regulator of invasive growth 2 DIG2, DIG2, UniProt Q03373)

Organism: Saccharomyces cerevisiae S288C
Modifications: Phosphate on DIG2

## Function
MAP kinase-responsive inhibitor of the Ste12p transcription factor; involved in the regulation of mating-specific genes and the invasive growth pathway; related regulators Dig1p and Dig2p bind to Ste12p; DIG2 has a paralog, DIG1, that arose from the whole genome duplication. - Yeast Genome

## Regulation
Mitogen-activated protein kinase KSS1 inhibits (-) Phosphoprylated down-regulator of invasive growth 2
Phosphoprylated down-regulator of invasive growth 2 inhibits (-) Protein STE12
Mitogen-activated protein kinase FUS3 inhibits (-) Phosphoprylated down-regulator of invasive growth 2